Tacc3 (MGI:MGI:1341163)
Organism: Mus musculus
Type: Gene Ontology causal activity model

Annotated activities:
- Tacc3 acts causally upstream of or within microtubule cytoskeleton organization [PMID 17920017]
- Tacc3 acts causally upstream of or within hemopoiesis [PMID 11847113]
- Tacc3 acts causally upstream of or within cell population proliferation (acts on population of neural stem cell) [PMID 17920017]
- Tacc3 acts causally upstream of or within regulation of cell cycle [PMID 11847113]
- Tacc3 acts causally upstream of or within regulation of microtubule-based process [PMID 17920017]
- Tacc3 acts causally upstream of or within astral microtubule organization [PMID 17920017]
- Tacc3 acts causally upstream of or within interkinetic nuclear migration [PMID 17920017]
- Tacc3 acts causally upstream of or within neurogenesis [PMID 17920017]
- Tacc3 acts causally upstream of or within response to hypoxia [PMID 11025203]
- Tacc3 acts causally upstream of or within cerebral cortex development [PMID 17920017]
- Tacc3 has protein binding; input Ndel1 [PMID 17060449]
- Tacc3 has protein domain specific binding; input Cep120 [PMID 17920017]
- Tacc3 has protein sequestering activity; causally upstream of or within maintenance of protein complex location in cytoplasm; input Arnt [PMID 11025203]
Other statements:
- Tacc3 (located in centrosome) [PMID 15207008]
- Tacc3 (located in cytoplasm) [PMID 11025203]